sp5a (ZFIN:ZDB-GENE-030430-2)
GO-CAM causal activity model. Organism: Danio rerio.

Annotated activities:
- sp5a acts causally upstream of or within mesoderm morphogenesis [PMID 15797017]